SMAD7: pathway-derived functional interactions
Reactome functional interaction network. Organism: Homo sapiens.

- SMAD7 acts on [activation, expression control, inhibition, same complex, shared input] TGFBR1.
- SMAD7 acts on [activation, expression control] CTNNB1.
- SMAD7 acts on [activation, inhibition, same complex, shared input] TGFBR2.
- SMAD7 acts on [activation, same complex, shared input] PPP1CA, TGFB1.
- SMAD7 acts on [activation] ACVRL1, ENG, MAP3K7, TAB1, TAB2, XIAP.
- SMAD7 acts on [catalysis, same complex, shared input] RPS27A, UBA52, UBB, UBC.
- SMAD7 acts on [expression control] HMOX1, LEF1, MET, RNMT.
- SMAD7 inhibits (-) [activation, inhibition, same complex, shared input] ZFYVE9.
- SMAD7 inhibits (-) [activation, inhibition, shared input] PML, SMAD2, SMAD3.
- SMAD7 inhibits (-) [inhibition] SMAD4, WWTR1.
- SMAD7 inhibits (-) and is acted on by [activation, inhibition] NUP214.
- SMAD7 is acted on by [activation, same complex, shared input] SMURF1.
- SMAD7 is acted on by [activation] PDPK1.
- SMAD7 is acted on by [expression control] GATA2, ZNF263.
- SMAD7 is functionally linked, without direction, to [same complex, same reaction, shared input] SMAD1.
- SMAD7 is functionally linked, without direction, to [same complex, shared input] ACVR2A, ACVR2B, AXIN1, BAMBI, BMP2, BMP4, BMPR1A, BMPR1B, BMPR2, CAV1, HDAC1, HJV, NEDD4L, PPP1CB, PPP1CC, PPP1R15A, RGMA, RGMB, RNF111, SMAD5, SMAD9, SMURF2, STRAP, UCHL5, USP15, XPO1, YAP1.
- SMAD7 is functionally linked, without direction, to [same complex] WWP1.
- SMAD7 is inhibited by (-) [inhibition] FKBP1A.